ScrR regulon
Bifidobacterium longum NCC2705, RegPrecise 3

Biological process: Sucrose utilization
Effector: Sucrose
Regulator family: LacI
Regulator locus tag: BL0546, BL0533
Regulog: ScrR - Bifidobacteriaceae
Regulator type: Transcription factor
Size: 4 genes in 2 operons
Method: comparative genomics reconstruction; positions are relative to the first gene's start codon

Regulated operons:
- scrR. Site: CTGTCGAACAGGTTCGAGAG at -99 (score 5.9). Genes: scrR (BL0546): Sucrose operon repressor, LacI family.
- scrP-scrT1-scrR. Sites: GCATCTAATCGGTTCGACAC at -170 (score 5.7); ATATCGAACCGGTTCGATAC at -105 (score 6.9). Genes: scrP (BL0536): Sucrose phosphorylase (EC 2.4.1.7); scrT1 (BL0534): Sucrose permease, MFS family; scrR (BL0533): Sucrose operon repressor, LacI family.
